Type: peptide

Targets:
NTS1 receptor [Ntsr1] (agonist, full agonist; pKi 8.7; rat; PMID 12869647)
NTS2 receptor [Ntsr2] (agonist, full agonist; pIC50 8.3; rat; PMID 8647296)
NTS2 receptor [Ntsr2] (agonist, full agonist; pIC50 8.6-8.8; mouse; PMID 9480852)

Ligand: neuromedin N